Akr1b10 (MGI:MGI:1915111)
Organism: Mus musculus
Type: Gene Ontology causal activity model

Other statements:
- Akr1b10 (located in mitochondrion) [high throughput direct assay: PMID 18614015]